EC 3.4.21.105: rhomboid protease (BRENDA) (part 3 of 6)
Reaction: cleaves type-1 transmembrane domains using a catalytic dyad composed of serine and histidine that are contributed by different transmembrane domains

Inhibitors (-) (continued):
- 7-amino-4-chloro-3-methoxyisocoumarin; Escherichia coli [Vinothkumar 2010]
- acetyl-L-Ile-L-Ala-L-Thr-L-Ala-chloromethylketone (inhibitor derived from the natural rhomboid substrate TatA from bacterium Providencia stuartii, binds in a substrate-like manner); Escherichia coli [Zoll 2014]
- acetyl-L-Phe-L-Ala-L-Thr-L-Ala-chloromethylketone (inhibitor derived from the natural rhomboid substrate TatA from bacterium Providencia stuartii, binds in a substrate-like manner); Escherichia coli [Zoll 2014]
- benzyl (2S)-1-[(4-methylphenyl)sulfonyl]-4-oxoazetidine-2-carboxylate; Escherichia coli, Providencia stuartii [Pierrat 2011]
- cyclopentyl 2-oxo-4-phenylazetidine-1-carboxylate beta-lactam inhibitor, forms a single bond to the catalytic serine and the carbonyl oxygen of the inhibitor faces away from the oxyanion hole. The hydrophobic N-substituent of the inhibitor points into a cavity within the enzyme, providing a structural explanation for the specificity of beta-lactams on rhomboid proteases. This same cavity probably represents the S2' substrate binding site; Escherichia coli [Vinothkumar 2013]
- dichloroisocoumarin (below 0.1 mM); Aquifex aeolicus, Bacillus subtilis, Escherichia coli, Providencia stuartii [Urban 2005]
- diisopropyl fluorophosphonate (irreversible inhibition; mechansim-based inhibitor); Escherichia coli [Xue 2012]
- dodecyl maltoside (paGlpG purified in detergent causes 77% reduction in activity); Pseudomonas aeruginosa [Sherratt 2009]
- local perturbations around the active site hinder proteolytic activity; Escherichia coli [Baker 2007]
- N-(2,6-dimethylphenyl)-3,3,3-trifluoro-2-(trifluoromethyl)propanamide; Escherichia coli, Providencia stuartii [Pierrat 2011]
- N-[2-(cyclopentyloxy)phenyl]-3,3,3-trifluoro-2-(trifluoromethyl)propanamide; Escherichia coli, Providencia stuartii [Pierrat 2011]
- N-[2-(cyclopropylmethoxy)phenyl]-3,3,3-trifluoro-2-(trifluoromethyl)propanamide; Escherichia coli, Providencia stuartii [Pierrat 2011]
- n-nonyl-beta-D-glucoside (paGlpG purified in detergent causes 45% reduction in activity); Pseudomonas aeruginosa [Sherratt 2009]
- phenyl 2-oxo-4-phenylazetidine-1-carboxylate; Escherichia coli, Providencia stuartii [Pierrat 2011]
- phenyl 2-oxo-4-phenylazetidine-1-carboxylate beta-lactam inhibitor, forms a single bond to the catalytic serine and the carbonyl oxygen of the inhibitor faces away from the oxyanion hole. The hydrophobic N-substituent of the inhibitor points into a cavity within the enzyme, providing a structural explanation for the specificity of beta-lactams on rhomboid proteases. This same cavity probably represents the S2' substrate binding site; Escherichia coli [Vinothkumar 2013]
- tert-butyl 2-[[3,3,3-trifluoro-2-(trifluoromethyl)propanoyl]amino]benzoate; Escherichia coli, Providencia stuartii [Pierrat 2011]

IC50:
- 0.0004 mM for 7-amino-3-butoxy-4-chloro-1H-isochromen-1-one (pH 7.3, 37°C); Escherichia coli [Wolf 2013]
- 0.00075 mM for 7-amino-4-chloro-3-[(5-phenylpentyl)oxy]-1H-isochromen-1-one (pH 7.3, 37°C); Escherichia coli [Wolf 2013]
- 0.001 mM for 2-(benzyloxy)-5-methyl-4H-3,1-benzoxazin-4-one (pH not specified in the publication, temperature not specified in the publication); Escherichia coli [Yang 2018]
- 0.001 mM for N-[2-(cyclopropylmethoxy)phenyl]-3,3,3-trifluoro-2-(trifluoromethyl)propanamide (25 mM HEPES, pH 7.4, 5 mM EDTA, 5% (v/v) glycerol, 0.5% (w/v) DDM, 20% (v/v) DMSO, at 25°C); Providencia stuartii [Pierrat 2011]
- 0.0011 mM for 7-amino-4-chloro-3-(2-phenylethoxy)-1H-isochromen-1-one (pH 7.3, 37°C); Escherichia coli [Wolf 2013]
- 0.0012 mM for 2-(benzyloxy)-5-methyl-4H-3,1-benzoxazin-4-one (pH not specified in the publication, temperature not specified in the publication); Escherichia coli [Yang 2018]
- 0.0013 mM for tert-butyl 2-[[3,3,3-trifluoro-2-(trifluoromethyl)propanoyl]amino]benzoate (25 mM HEPES, pH 7.4, 5 mM EDTA, 5% (v/v) glycerol, 0.5% (w/v) DDM, 20% (v/v) DMSO, at 25°C); Providencia stuartii [Pierrat 2011]
- 0.0016 mM for 2-(benzyloxy)-5-methyl-4H-3,1-benzoxazin-4-one (pH not specified in the publication, temperature not specified in the publication); Bacillus subtilis [Yang 2018]
- 0.0018 mM for N-[2-(cyclopentyloxy)phenyl]-3,3,3-trifluoro-2-(trifluoromethyl)propanamide (25 mM HEPES, pH 7.4, 5 mM EDTA, 5% (v/v) glycerol, 0.5% (w/v) DDM, 20% (v/v) DMSO, at 25°C); Providencia stuartii [Pierrat 2011]
- 0.0023 mM for 3,3,3-trifluoro-N-[2-(propan-2-yloxy)phenyl]-2-(trifluoromethyl)propanamide (25 mM HEPES, pH 7.4, 5 mM EDTA, 5% (v/v) glycerol, 0.5% (w/v) DDM, 20% (v/v) DMSO, at 25°C); Providencia stuartii [Pierrat 2011]
- 0.0033 mM for 3,3,3-trifluoro-N-[(5-methyl-2-phenyl-2H-1,2,3-triazol-4-yl)methyl]-2-(trifluoromethyl)propanamide (25 mM HEPES, pH 7.4, 5 mM EDTA, 5% (v/v) glycerol, 0.5% (w/v) DDM, 20% (v/v) DMSO, at 25°C); Providencia stuartii [Pierrat 2011]
- 0.0038 mM for 1-(2,3-dihydro-4H-1,4-benzoxazin-4-yl)-3,3,3-trifluoro-2-(trifluoromethyl)propan-1-one (25 mM HEPES, pH 7.4, 5 mM EDTA, 5% (v/v) glycerol, 0.5% (w/v) DDM, 20% (v/v) DMSO, at 25°C); Providencia stuartii [Pierrat 2011]
- 0.0056 mM for 3,4-dichloro-1H-2-benzopyran-1-one (enzyme reconstituted in liposome, pH not specified in the publication, temperature not specified in the publication); Escherichia coli [Wolf 2015b]
- 0.006 mM for 7-amino-4-chloro-3-methoxyisocoumarin (in 50 mM HEPES-NaOH (pH 7.5), 0.4 M NaCl, 5 mM EDTA, 10% (v/v) glycerol, and 0.05% (w/v) n-dodecyl-beta-D-maltoside, at 37°C); Escherichia coli [Vinothkumar 2010]
- 0.0068 mM for 4-(3-bromophenyl)-1-[(3-chlorophenyl)sulfonyl]azetidin-2-one (25 mM HEPES, pH 7.4, 5 mM EDTA, 5% (v/v) glycerol, 0.5% (w/v) DDM, 20% (v/v) DMSO, at 25°C); Providencia stuartii [Pierrat 2011]
- 0.014 mM for 1-(biphenyl-3-ylsulfonyl)-4-phenylazetidin-2-one (25 mM HEPES, pH 7.4, 5 mM EDTA, 5% (v/v) glycerol, 0.5% (w/v) DDM, 20% (v/v) DMSO, at 25°C); Providencia stuartii [Pierrat 2011]
- 0.015 mM for 2-(benzyloxy)-5-methyl-4H-3,1-benzoxazin-4-one (pH not specified in the publication, temperature not specified in the publication); Bacillus subtilis [Yang 2018]
- 0.016 mM for 1-[(3-bromophenyl)sulfonyl]-4-phenylazetidin-2-one (25 mM HEPES, pH 7.4, 5 mM EDTA, 5% (v/v) glycerol, 0.5% (w/v) DDM, 20% (v/v) DMSO, at 25°C); Providencia stuartii [Pierrat 2011]
- 0.017 mM for N-(2,6-dimethylphenyl)-3,3,3-trifluoro-2-(trifluoromethyl)propanamide (25 mM HEPES, pH 7.4, 5 mM EDTA, 5% (v/v) glycerol, 0.5% (w/v) DDM, 20% (v/v) DMSO, at 25°C); Providencia stuartii [Pierrat 2011]
- 0.0183 mM for 4-(2-chlorophenyl)-1-[(3-chlorophenyl)sulfonyl]azetidin-2-one (25 mM HEPES, pH 7.4, 5 mM EDTA, 5% (v/v) glycerol, 0.5% (w/v) DDM, 20% (v/v) DMSO, at 25°C); Providencia stuartii [Pierrat 2011]
- 0.019 mM for 3,4-dichloro-1H-2-benzopyran-1-one (enzyme reconstituted in micelle, pH not specified in the publication, temperature not specified in the publication); Escherichia coli [Wolf 2015b]
- 0.02 mM for 4-[(3-methyl-2-oxoazetidin-1-yl)sulfonyl]benzonitrile (25 mM HEPES, pH 7.4, 5 mM EDTA, 5% (v/v) glycerol, 0.5% (w/v) DDM, 20% (v/v) DMSO, at 25°C); Providencia stuartii [Pierrat 2011]
- 0.026 mM for 1-[(4-bromophenyl)sulfonyl]-4-phenylazetidin-2-one (25 mM HEPES, pH 7.4, 5 mM EDTA, 5% (v/v) glycerol, 0.5% (w/v) DDM, 20% (v/v) DMSO, at 25°C); Providencia stuartii [Pierrat 2011]
- 0.026 mM for 1-[(4-chlorophenyl)sulfonyl]-3-methylazetidin-2-one (25 mM HEPES, pH 7.4, 5 mM EDTA, 5% (v/v) glycerol, 0.5% (w/v) DDM, 20% (v/v) DMSO, at 25°C); Providencia stuartii [Pierrat 2011]
- 0.029 mM for (3S,4S)-3-butyl-4-(pent-4-yn-1-yl)oxetan-2-one (enzyme reconstituted in liposome, pH not specified in the publication, temperature not specified in the publication); Escherichia coli [Wolf 2015b]
- 0.029 mM for benzyl (2S)-1-[(4-methylphenyl)sulfonyl]-4-oxoazetidine-2-carboxylate (25 mM HEPES, pH 7.4, 5 mM EDTA, 5% (v/v) glycerol, 0.5% (w/v) DDM, 20% (v/v) DMSO, at 25°C); Providencia stuartii [Pierrat 2011]
- 0.03 mM for (3S,4S)-3-methyl-1-[(4-methylphenyl)sulfonyl]-4-phenylazetidin-2-one (25 mM HEPES, pH 7.4, 5 mM EDTA, 5% (v/v) glycerol, 0.5% (w/v) DDM, 20% (v/v) DMSO, at 25°C); Providencia stuartii [Pierrat 2011]
- 0.033 mM for 1-[(3-chlorophenyl)sulfonyl]-4-(2-phenylethyl)azetidin-2-one (25 mM HEPES, pH 7.4, 5 mM EDTA, 5% (v/v) glycerol, 0.5% (w/v) DDM, 20% (v/v) DMSO, at 25°C); Providencia stuartii [Pierrat 2011]
- 0.041 mM for 1-(biphenyl-4-ylsulfonyl)-4-phenylazetidin-2-one (25 mM HEPES, pH 7.4, 5 mM EDTA, 5% (v/v) glycerol, 0.5% (w/v) DDM, 20% (v/v) DMSO, at 25°C); Providencia stuartii [Pierrat 2011]
- 0.043 mM for 1-[(3'-methylbiphenyl-4-yl)sulfonyl]-4-phenylazetidin-2-one (25 mM HEPES, pH 7.4, 5 mM EDTA, 5% (v/v) glycerol, 0.5% (w/v) DDM, 20% (v/v) DMSO, at 25°C); Providencia stuartii [Pierrat 2011]
- 0.044 mM for (3S,4S)-3-butyl-4-(pent-4-yn-1-yl)oxetan-2-one (enzyme reconstituted in micelle, pH not specified in the publication, temperature not specified in the publication); Escherichia coli [Wolf 2015b]
- 0.044 mM for 3-butyl-4-(pent-4-yn-1-yl)oxetan-2-one (pH not specified in the publication, temperature not specified in the publication); Escherichia coli [Wolf 2015a]
- 0.047 mM for 1-[(4'-chlorobiphenyl-4-yl)sulfonyl]-4-phenylazetidin-2-one (25 mM HEPES, pH 7.4, 5 mM EDTA, 5% (v/v) glycerol, 0.5% (w/v) DDM, 20% (v/v) DMSO, at 25°C); Providencia stuartii [Pierrat 2011]
- 0.07 mM for (3S,4S)-1-[(4-chlorophenyl)sulfonyl]-3-methyl-4-phenylazetidin-2-one (25 mM HEPES, pH 7.4, 5 mM EDTA, 5% (v/v) glycerol, 0.5% (w/v) DDM, 20% (v/v) DMSO, at 25°C); Providencia stuartii [Pierrat 2011]
- 0.074 mM for 1-[(4-methylphenyl)sulfonyl]-4-phenylazetidin-2-one (25 mM HEPES, pH 7.4, 5 mM EDTA, 5% (v/v) glycerol, 0.5% (w/v) DDM, 20% (v/v) DMSO, at 25°C); Providencia stuartii [Pierrat 2011]
- 0.085 mM for 1-[(3-chlorophenyl)sulfonyl]-4-(propan-2-yl)azetidin-2-one (25 mM HEPES, pH 7.4, 5 mM EDTA, 5% (v/v) glycerol, 0.5% (w/v) DDM, 20% (v/v) DMSO, at 25°C); Providencia stuartii [Pierrat 2011]
- 0.182 mM for phenyl 2-oxo-4-phenylazetidine-1-carboxylate (25 mM HEPES, pH 7.4, 5 mM EDTA, 5% (v/v) glycerol, 0.5% (w/v) DDM, 20% (v/v) DMSO, at 25°C); Providencia stuartii [Pierrat 2011]

KM:
- 0.00074 mM for BODIPY FL casein (mutant S68A, pH 8.0, 37°C); Escherichia coli [Lazareno-Saez 2013]
- 0.00087 mM for BODIPY FL casein (wild-type, pH 8.0, 37°C); Escherichia coli [Lazareno-Saez 2013]
- 0.00093 mM for BODIPY FL casein (mutant R11A, pH 8.0, 37°C); Escherichia coli [Lazareno-Saez 2013]
- 0.00095 mM for BODIPY FL casein (mutant D18A, pH 8.0, 37°C); Escherichia coli [Lazareno-Saez 2013]
- 0.00104 mM for BODIPY FL casein (mutant Q30A, pH 8.0, 37°C); Escherichia coli [Lazareno-Saez 2013]
- 0.00104 mM for BODIPY FL casein (mutant R49A, pH 8.0, 37°C); Escherichia coli [Lazareno-Saez 2013]
- 0.0012 mM for BODIPY FL casein (mutant M3A, pH 8.0, 37°C); Escherichia coli [Lazareno-Saez 2013]
- 0.00126 mM for BODIPY FL casein (mutant Q14A, pH 8.0, 37°C); Escherichia coli [Lazareno-Saez 2013]
- 0.00126 mM for BODIPY FL casein (mutant T22A, pH 8.0, 37°C); Escherichia coli [Lazareno-Saez 2013]
- 0.00127 mM for BODIPY FL casein (mutant E42A, pH 8.0, 37°C); Escherichia coli [Lazareno-Saez 2013]
- 0.00168 mM for BODIPY FL casein (mutant W38A, pH 8.0, 37°C); Escherichia coli [Lazareno-Saez 2013]
- 0.0018 mM for FL-casein (pH 6.0, 3°C); Providencia stuartii [Arutyunova 2014]
- 0.0025 mM for FL-casein (pH 6.0, 3°C); Escherichia coli [Arutyunova 2014]
- 0.0029 mM for BODIPY FL casein (isolated membrane domain, pH 8.0, 37°C); Escherichia coli [Lazareno-Saez 2013]
- 0.0039 mM for CyPet-TatA-YPet (K0.5 value, Hill coefficient 1.8, pH 6.0, 3°C); Providencia stuartii [Arutyunova 2014]
- 0.0065 mM for FL-casein (pH 6.0, 3°C); Haemophilus influenzae [Arutyunova 2014]
- 0.0076 mM for TatA (K0.5 value, Hill coefficient 1.7, pH 6.0, 3°C); Providencia stuartii [Arutyunova 2014]
- 0.022 mM for TatA (K0.5 value, Hill coefficient 1.2, pH 6.0, 3°C); Escherichia coli [Arutyunova 2014]
- 0.119 mM for TatA (K0.5 value, Hill coefficient 1.2, pH 6.0, 3°C); Haemophilus influenzae [Arutyunova 2014]

kcat:
- 0.0017 s-1 for TatA (pH 6.0, 3°C); Escherichia coli [Arutyunova 2014]
- 0.0028 s-1 for CyPet-TatA-YPet (pH 6.0, 3°C); Providencia stuartii [Arutyunova 2014]
- 0.003 s-1 for BODIPY FL casein (mutant R49A, pH 8.0, 37°C); Escherichia coli [Lazareno-Saez 2013]
- 0.0038 s-1 for BODIPY FL casein (mutant Q30A, pH 8.0, 37°C); Escherichia coli [Lazareno-Saez 2013]
- 0.0042 s-1 for BODIPY FL casein (mutant M3A, pH 8.0, 37°C); Escherichia coli [Lazareno-Saez 2013]
- 0.0042 s-1 for BODIPY FL casein (mutant R11A, pH 8.0, 37°C); Escherichia coli [Lazareno-Saez 2013]
- 0.0051 s-1 for BODIPY FL casein (wild-type, pH 8.0, 37°C); Escherichia coli [Lazareno-Saez 2013]
- 0.0053 s-1 for BODIPY FL casein (mutant Q14A, pH 8.0, 37°C); Escherichia coli [Lazareno-Saez 2013]
- 0.0058 s-1 for BODIPY FL casein (mutant S68A, pH 8.0, 37°C); Escherichia coli [Lazareno-Saez 2013]
- 0.0059 s-1 for BODIPY FL casein (mutant T22A, pH 8.0, 37°C); Escherichia coli [Lazareno-Saez 2013]
- 0.0069 s-1 for BODIPY FL casein (mutant W38A, pH 8.0, 37°C); Escherichia coli [Lazareno-Saez 2013]
- 0.007 s-1 for BODIPY FL casein (isolated membrane domain, pH 8.0, 37°C); Escherichia coli [Lazareno-Saez 2013]
- 0.0073 s-1 for BODIPY FL casein (mutant D18A, pH 8.0, 37°C); Escherichia coli [Lazareno-Saez 2013]
- 0.0073 s-1 for BODIPY FL casein (mutant E42A, pH 8.0, 37°C); Escherichia coli [Lazareno-Saez 2013]
- 0.018 s-1 for TatA (pH 6.0, 3°C); Providencia stuartii [Arutyunova 2014]
- 0.06 s-1 for FL-casein (pH 6.0, 3°C); Providencia stuartii [Arutyunova 2014]
- 0.062 s-1 for FL-casein (pH 6.0, 3°C); Escherichia coli [Arutyunova 2014]
- 0.063 s-1 for FL-casein (pH 6.0, 3°C); Haemophilus influenzae [Arutyunova 2014]
- 0.07 s-1 for TatA (pH 6.0, 3°C); Haemophilus influenzae [Arutyunova 2014]

kcat/KM:
- 0.08 mM-1 s-1 for TatA (pH 6.0, 3°C); Escherichia coli [Arutyunova 2014]
- 0.59 mM-1 s-1 for TatA (pH 6.0, 3°C); Haemophilus influenzae [Arutyunova 2014]
- 0.7 mM-1 s-1 for CyPet-TatA-YPet (pH 6.0, 3°C); Providencia stuartii [Arutyunova 2014]
- 2.37 mM-1 s-1 for TatA (pH 6.0, 3°C); Providencia stuartii [Arutyunova 2014]
- 2.4 mM-1 s-1 for BODIPY FL casein (isolated membrane domain, pH 8.0, 37°C); Escherichia coli [Lazareno-Saez 2013]
- 2.48 mM-1 s-1 for FL-casein (pH 6.0, 3°C); Escherichia coli [Arutyunova 2014]
- 3.5 mM-1 s-1 for BODIPY FL casein (mutant M3A, pH 8.0, 37°C); Escherichia coli [Lazareno-Saez 2013]
- 3.67 mM-1 s-1 for BODIPY FL casein (mutant Q30A, pH 8.0, 37°C); Escherichia coli [Lazareno-Saez 2013]
- 3.67 mM-1 s-1 for BODIPY FL casein (mutant R49A, pH 8.0, 37°C); Escherichia coli [Lazareno-Saez 2013]
- 33 mM-1 s-1 for FL-casein (pH 6.0, 3°C); Providencia stuartii [Arutyunova 2014]
- 4.12 mM-1 s-1 for BODIPY FL casein (mutant W38A, pH 8.0, 37°C); Escherichia coli [Lazareno-Saez 2013]
- 4.17 mM-1 s-1 for BODIPY FL casein (mutant Q14A, pH 8.0, 37°C); Escherichia coli [Lazareno-Saez 2013]
- 4.46 mM-1 s-1 for BODIPY FL casein (mutant R11A, pH 8.0, 37°C); Escherichia coli [Lazareno-Saez 2013]
- 4.63 mM-1 s-1 for BODIPY FL casein (mutant T22A, pH 8.0, 37°C); Escherichia coli [Lazareno-Saez 2013]
- 5.7 mM-1 s-1 for BODIPY FL casein (mutant E42A, pH 8.0, 37°C); Escherichia coli [Lazareno-Saez 2013]
- 5.73 mM-1 s-1 for BODIPY FL casein (wild-type, pH 8.0, 37°C); Escherichia coli [Lazareno-Saez 2013]
- 7.68 mM-1 s-1 for BODIPY FL casein (mutant D18A, pH 8.0, 37°C); Escherichia coli [Lazareno-Saez 2013]
- 7.78 mM-1 s-1 for BODIPY FL casein (mutant S68A, pH 8.0, 37°C); Escherichia coli [Lazareno-Saez 2013]
- 9.7 mM-1 s-1 for FL-casein (pH 6.0, 3°C); Haemophilus influenzae [Arutyunova 2014]

Function:
- malfunction (ablation of Pcp1/Rbd1 activity has a profound effect on mitochondrial shape. Phenotype observed in Pcp1 knockout cells appears to be due to the selective loss of Mgm1p processing by Pcp1); Saccharomyces cerevisiae [Hill 2010]
- malfunction (functional studies in vivo have shown that approximately 90% of Rho-7 mutant flies that lack the transcriptional start site and the first 18 codons of the protease die before pupariation); Drosophila melanogaster [Hill 2010]
- malfunction (inhibition of RHBDL2 by 3,4-dichloroisocoumarin or short hairpin RNA significantly inhibits wound-induced thrombomodulin ectodomain shedding and wound healing); Homo sapiens [Cheng 2011]
- malfunction (loss of rhomboid blocks the induction of rhodopsin5 expression and misexpression of rhomboid leads to the inappropriate induction of rhodopsin5. Activated Epidermal Growth Factor Receptor is is sufficient to rescue the loss of Rh5 induction in a rhomboid mutant); Drosophila melanogaster [Birkholz 2009]
- malfunction (mice null for Parl do not show embryonic lethality and synaptic defects are not observed); Homo sapiens [Hill 2010]
- malfunction (mice null for Parl do not show embryonic lethality and synaptic defects are not observed. Mice lacking Parl die between weeks 8 and 12 from cachexia sustained by multisystemic atrophy. Mitochondrial morphology and oxidative phosphorylation is not changed as seen in yeast knockout cells. Parl knockout cells are more susceptible to apoptosis); Mus musculus [Hill 2010]
- malfunction (muscle knockdown of PARL in mice results in malformed mitochondrial cristae, lower mitochondrial content, decreased PGC1alpha protein levels, and impaired insulin signaling. Suppression of PARL protein in healthy myotubes lowers mitochondrial mass and insulin-stimulated glycogen synthesis and increases reactive oxygen species production); Mus musculus [Civitarese 2010]
- malfunction (rhomboid is required for pattern formation in the ventral ectoderm, in which mutation causes a rhomboid-shaped head skeleton. This phenotype is due to the role of fly rhomboid in epidermal growth factor receptor signaling); Drosophila melanogaster [Ha 2009]
- malfunction (suppression of TgROM4 leads to decreased release of the adhesin MIC2 into the supernatant and concomitantly increases the surface expression of this and a subset of other adhesins. Suppression of TgROM4 results in disruption of normal gliding, with the majority of parasites twirling on their posterior ends. Parasites lacking TgROM4 bind better to host cells, but lose the ability to apically orient therefore invasion is severely impaired); Toxoplasma gondii [Buguliskis 2010]
- malfunction (using optical coherence tomography to examine the cardiac function in adult Drosophila from a set of molecularly defined genomic deficiencies an abnormally enlarged cardiac chamber in a series of deficiency mutants spanning the rhomboid 3 locus are identified. It is demonstrated that rhomboid 3 mediated activation of the EGF receptor pathway is necessary for proper adult cardiac function); Drosophila melanogaster [Yu 2010]
- malfunction (whereas wild-type Plasmodium berghei is lethal to mice, animals infected with PbROM1 null mutants clear the parasites efficiently and develop long-lasting protective immunity); Plasmodium berghei [Srinivasan 2009]
- physiological function (16 SNPs are identified in 1086 Caucasian individuals. Statistical genetic analysis reveal that one promoter variant, T-191C, exhibit significant effects on mitochondrial content levels. Comparison of the transcription factor binding characteristics of the T-191C promoter SNP by EMSA indicates preferential binding of nuclear factors to the T allele, suggesting functional variation in PARL expression); Homo sapiens [Curran 2010]
- physiological function (Parl is required to regulate the kinetics of cytochrome c release from mitochondria); Mus musculus [Hill 2010]
- physiological function (PbROM1 functions in the invasive stages of parasite development); Plasmodium berghei [Srinivasan 2009]
- physiological function (RHBDL2 is required for wound recovery, cell migration, and proliferation); Homo sapiens [Cheng 2011]
- physiological function (TgROM4 is involved in shedding of micronemal proteins from the cell surface. Down regulation of TgROM4 disrupts the normal apical-posterior gradient of adhesins that is important for efficient cell motility and invasion of host cells by Toxoplasma gondii); Toxoplasma gondii [Buguliskis 2010]
- physiological function (a gene deletion mutant shows reduced motility and increased sensitivity to novobiocin. Mutant membrane preparations are enriched in glycoproteins S-layer glycoprotein and an ABC transporter component. The mutant S-layer glycoprotein contains the oligosaccharide GlcNAc2(Hex)2-6-deoxy-6-sulfoglucose-Hex-6-deoxy-6-sulfoglucose bound to residue N732, while the wild type glycoprotein releases the oligosaccharide species GlcNAc-GlcNAc(Hex)2-(6-deoxy-6-sulfoglucose)-Hex6); Haloferax volcanii [Parente 2014]
- physiological function (deleting the amino-terminal EF-hands activates proteolysis prematurely. Residues in cytoplasmic loops connecting distal transmembrane segments mediate calcium stimulation. Presence of calcium increases catalytic rate by promoting substrate gating. Substrates with cleavage sites outside the membrane can be cleaved but lose the capacity to be regulated); Drosophila melanogaster [Baker 2015]
- physiological function (deletion of isoform ROM4 blocks the shedding of adhesins such as MIC2 (microneme protein 2), causing them to accumulate on the surface of extracellular parasites. Increased surface adhesins lead to nonproductive attachment, altered gliding motility, impaired moving junction formation, and reduced invasion efficiency. ROM4 is the primary protease involved in adhesin processing and host cell invasion. Triple mutants lacking all isoforms ROM1/ROM4/ROM5 are viable and MIC2 is still efficiently removed from the surface of invaded mutant parasites, implying the existence of ROM-independent mechanisms for adhesin removal during invasion); Toxoplasma gondii [Shen 2014]
- physiological function (isoform RBL10 may function in the heat-shock response pathway, isoform RBL5 may function in reproductive organs maturation, isoform RBL2 in pollen elongation, isoform RBL7 in embryo development, isoform RBL11 in senescence and isoform RBL6 may be involved in response to abiotic stimuli); Arabidopsis thaliana [Knopf 2012]
- physiological function (isoform RHBDL4 is a ubiquitin-dependent ER-resident intramembrane protease that is upregulated upon ER stress. RHBDL4 cleaves single-spanning and polytopic membrane proteins with unstable transmembrane helices, leading to their degradation by the canonical ER-associated degradation machinery and binds ubiquitin in Its conserved C-terminal domain. RHBDL4 specifically binds the AAA+-ATPase p97); Homo sapiens [Fleig 2012]
- physiological function (mutant plants lacking rhomboid-like protein 10 demonstrate reduced fertility, along with abberrant floral morphology); Arabidopsis thaliana [Thompson 2012]
- physiological function (rhomboid displays a rapid diffusion comparable to the diffusion of small, single-pass transmembrane proteins, with a diffusion coefficient of about 0.8 microm2 per s. The rhomboid fold is able to distort surrounding lipids, overcome the viscosity limit of the membrane, and accelerate its search for substrates); Escherichia coli, Homo sapiens [BRENDA reference 755544]
- physiological function (rhomboid is required cell-autonomously within the R8 photoreceptor cells and non-autonomously elsewhere in the eye for rhodopsin5 induction); Drosophila melanogaster [Birkholz 2009]
- physiological function (rhomboid pseudoprotease Derlin-1 is required for the dislocation of mutant alpha-1 antitrypsin from the endoplasmic reticulum); Homo sapiens [Greenblatt 2011]
- physiological function (studies in bacteria and Drosophila show that RHO subfamily members Aar from Providencia stuarti and Rho-1 from Drosophila melanogaster can functionally complement each other); Drosophila melanogaster, Escherichia coli [Hill 2010]
- physiological function (studies in bacteria and Drosophila show that RHO subfamily members Aar from Providencia stuarti and Rho-1 from Drosophila melanogaster can functionally complement each other. Expression of Aar triggers EGFR signaling when expressed in flies); Mus musculus, Homo sapiens, Providencia stuartii, Danio rerio [Hill 2010]
- physiological function (the cytosolic domain does not interact with the lipid membrane, but instead enhances rhomboid activity through interactions with some other part of the rhomboid, such as the catalytic core domain); Pseudomonas aeruginosa [Sherratt 2009]
- physiological function (the rhomboid protease RHBDL2 cleaves epidermal growth factor outside its transmembrane domain, thereby facilitating its secretion and triggering activation of the epidermal growth factor receptor. RHBDL2 regulates ADAM-independent epidermal growth factor secretion); Homo sapiens [Adrain 2011]

Expression:
- up-regulated (isoform RBL10 is upregulated during heat-shock response); Arabidopsis thaliana [Knopf 2012]
- up-regulated (rhombopid protease RHBDL2 is upregulated in HaCaT cells stimulated by scratch wounds. RHBDL2 is also upregulated in ex vivo tissue culture of the injured skin (3-5 days after incision)); Homo sapiens [Cheng 2011]
- up-regulated (treatment with tunicamycin leads to increase level in enzyme protein); Homo sapiens [Fleig 2012]

References:
[Urban 2005] Urban, S.; Wolfe, M.S. Reconstitution of intramembrane proteolysis in vitro reveals that pure rhomboid is sufficient for catalysis and specificity (2005), Proc. Natl. Acad. Sci. USA, 102, 1883-1888.
[Baker 2007] Baker, R.P.; Young, K.; Feng, L.; Shi, Y.; Urban, S. Enzymatic analysis of a rhomboid intramembrane protease implicates transmembrane helix 5 as the lateral substrate gate (2007), Proc. Natl. Acad. Sci. USA, 104, 8257-8262.
[Sherratt 2009] Sherratt, A.R.; Braganza, M.V.; Nguyen, E.; Ducat, T.; Goto, N.K. Insights into the effect of detergents on the full-length rhomboid protease from Pseudomonas aeruginosa and its cytosolic domain (2009), Biochim. Biophys. Acta, 1788, 2444-2453.
[Civitarese 2010] Civitarese, A.E.; MacLean, P.S.; Carling, S.; Kerr-Bayles, L.; McMillan, R.P.; Pierce, A.; Becker, T.C.; Moro, C.; Finlayson, J.; Lefort, N.; Newgard, C.B.; Mandarino, L.; Cefalu, W.; Walder, K.; Collier, G.R.; Hulver, M.W.; Smith, S.R.; Ravussin, E. Regulation of skeletal muscle oxidative capacity and insulin signaling by the mitochondrial rhomboid protease PARL (2010), Cell Metab., 11, 412-426.
[Curran 2010] Curran, J.E.; Jowett, J.B.; Abraham, L.J.; Diepeveen, L.A.; Elliott, K.S.; Dyer, T.D.; Kerr-Bayles, L.J.; Johnson, M.P.; Comuzzie, A.G.; Moses, E.K.; Walder, K.R.; Collier, G.R.; Blangero, J.; Kissebah, A.H. Genetic variation in PARL influences mitochondrial content (2010), Hum. Genet., 127, 183-190.
[Birkholz 2009] Birkholz, D.A.; Chou, W.H.; Phistry, M.M.; Britt, S.G. rhomboid mediates specification of blue- and green-sensitive R8 photoreceptor cells in Drosophila (2009), J. Neurosci., 29, 2666-2675.
[Yu 2010] Yu, L.; Lee, T.; Lin, N.; Wolf, M.J. Affecting Rhomboid-3 function causes a dilated heart in adult Drosophila (2010), PLoS Genet., 6, e1000969.
[Srinivasan 2009] Srinivasan, P.; Coppens, I.; Jacobs-Lorena, M. Distinct roles of Plasmodium Rhomboid 1 in parasite development and malaria pathogenesis (2009), PLoS Pathog., 5, e1000262.
[Buguliskis 2010] Buguliskis, J.S.; Brossier, F.; Shuman, J.; Sibley, L.D. Rhomboid 4 (ROM4) affects the processing of surface adhesins and facilitates host cell invasion by Toxoplasma gondii (2010), PLoS Pathog., 6, e1000858.
[Ha 2009] Ha, Y. Structure and mechanism of intramembrane protease (2009), Semin. Cell Dev. Biol., 20, 240-250.
[Hill 2010] Hill, R.B.; Pellegrini, L. The PARL family of mitochondrial rhomboid proteases (2010), Semin. Cell Dev. Biol., 21, 582-592.
[Pierrat 2011] Pierrat, O.A.; Strisovsky, K.; Christova, Y.; Large, J.; Ansell, K.; Bouloc, N.; Smiljanic, E.; Freeman, M. Monocyclic beta-lactams are selective, mechanism-based inhibitors of rhomboid intramembrane proteases (2011), ACS Chem. Biol., 6, 325-335.
[Vinothkumar 2010] Vinothkumar, K.R.; Strisovsky, K.; Andreeva, A.; Christova, Y.; Verhelst, S.; Freeman, M. The structural basis for catalysis and substrate specificity of a rhomboid protease (2010), EMBO J., 29, 3797-3809.
[Adrain 2011] Adrain, C.; Strisovsky, K.; Zettl, M.; Hu, L.; Lemberg, M.K.; Freeman, M. Mammalian EGF receptor activation by the rhomboid protease RHBDL2 (2011), EMBO Rep., 12, 421-427.
[Xue 2012] Xue, Y.; Ha, Y. The catalytic mechanism of rhomboid protease GlpG probed by 3,4-dichloroisocoumarin and diisopropyl fluorophosphonate (2012), J. Biol. Chem., 287, 3099-3107.
[Cheng 2011] Cheng, T.L.; Wu, Y.T.; Lin, H.Y.; Hsu, F.C.; Liu, S.K.; Chang, B.I.; Chen, W.S.; Lai, C.H.; Shi, G.Y.; Wu, H.L. Functions of rhomboid family protease RHBDL2 and thrombomodulin in wound healing (2011), J. Invest. Dermatol., 131, 2486-2494.
[Greenblatt 2011] Greenblatt, E.J.; Olzmann, J.A.; Kopito, R.R. Derlin-1 is a rhomboid pseudoprotease required for the dislocation of mutant alpha-1 antitrypsin from the endoplasmic reticulum (2011), Nat. Struct. Mol. Biol., 18, 1147-1152.
[Knopf 2012] Knopf, R.R.; Adam, Z. Rhomboid proteases in plants - still in square one? (2012), Physiol. Plant., 145, 41-51.
[Arutyunova 2014] Arutyunova, E.; Panwar, P.; Skiba, P.M.; Gale, N.; Mak, M.W.; Lemieux, M.J. Allosteric regulation of rhomboid intramembrane proteolysis (2014), EMBO J., 33, 1869-1881.
[Zoll 2014] Zoll, S.; Stanchev, S.; Began, J.; Skerle, J.; Lep?ik, M.; Peclinovska, L.; Majer, P.; Strisovsky, K. Substrate binding and specificity of rhomboid intramembrane protease revealed by substrate-peptide complex structures (2014), EMBO J., 33, 2408-2421.
[Parente 2014] Parente, J.; Casabuono, A.; Ferrari, M.C.; Paggi, R.A.; De Castro, R.E.; Couto, A.S.; Gimenez, M.I. A rhomboid protease gene deletion affects a novel oligosaccharide N-linked to the S-layer glycoprotein of Haloferax volcanii (2014), J. Biol. Chem., 289, 11304-11317.
[Thompson 2012] Thompson, E.P.; Smith, S.G.; Glover, B.J. An Arabidopsis rhomboid protease has roles in the chloroplast and in flower development (2012), J. Exp. Bot., 63, 3559-3570.
[Lazareno-Saez 2013] Lazareno-Saez, C.; Arutyunova, E.; Coquelle, N.; Lemieux, M.J. Domain swapping in the cytoplasmic domain of the Escherichia coli rhomboid protease (2013), J. Mol. Biol., 425, 1127-1142.
[Shen 2014] Shen, B.; Buguliskis, J.; Lee, T.; David Sibley, L. Functional analysis of rhomboid proteases during Toxoplasma invasion (2014), mBio, 5, e01795.
[Fleig 2012] Fleig, L.; Bergbold, N.; Sahasrabudhe, P.; Geiger, B.; Kaltak, L.; Lemberg, M.K. Ubiquitin-dependent intramembrane rhomboid protease promotes ERAD of membrane proteins (2012), Mol. Cell, 47, 558-569.
[Wolf 2013] Wolf, E.V.; Zeissler, A.; Vosyka, O.; Zeiler, E.; Sieber, S.; Verhelst, S.H. A new class of rhomboid protease inhibitors discovered by activity-based fluorescence polarization (2013), PLoS ONE, 8, e72307.
[Vinothkumar 2013] Vinothkumar, K.R.; Pierrat, O.A.; Large, J.M.; Freeman, M. Structure of rhomboid protease in complex with beta-lactam inhibitors defines the S2 cavity (2013), Structure, 21, 1051-1058.
[Wolf 2015a] Wolf, E.V.; Zeissler, A.; Verhelst, S.H. Inhibitor fingerprinting of rhomboid proteases by activity-based protein profiling reveals inhibitor selectivity and rhomboid autoprocessing (2015), ACS Chem. Biol., 10, 2325-2333 .
[Yang 2018] Yang, J.; Barniol-Xicota, M.; Nguyen, M.T.N.; Ticha, A.; Strisovsky, K.; Verhelst, S.H.L. Benzoxazin-4-ones as novel, easily accessible inhibitors for rhomboid proteases (2018), Bioorg. Med. Chem. Lett., 28, 1423-1427 .
[Wolf 2015b] Wolf, E.V.; Seybold, M.; Hadravova, R.; Strisovsky, K.; Verhelst, S.H. Activity-based protein profiling of rhomboid proteases in liposomes (2015), ChemBioChem, 16, 1616-1621 .
[Baker 2015] Baker, R.P.; Urban, S. Cytosolic extensions directly regulate a rhomboid protease by modulating substrate gating (2015), Nature, 523, 101-105 .
[BRENDA reference 755544] BRENDA reference 755544